Reaction: 2-Ethylbutanal (MNXM116727) + H(+) (MNXM1) + NADPH (MNXM738702) = 2-Ethylbutanol (MNXM165911) + NADP(+) (MNXM5)
Mass and charge balanced.
Compounds:
- 2-Ethylbutanal (MNXM116727; chebi:173345), C6H12O, charge 0, SMILES CCC(C=O)CC
- H(+) (MNXM1; mnx:PROTON), H, charge 1, SMILES [H+]
- NADPH (MNXM738702; chebi:57783), C21H26N7O17P3, charge -4, SMILES NC(=O)C1=CN([C@@H]2O[C@H](COP(=O)([O-])OP(=O)([O-])OC[C@H]3O[C@@H](N4C=NC5=C4N=CN=C5N)[C@H](OP(=O)([O-])[O-])[C@@H]3O)[C@@H](O)[C@H]2O)C=CC1
- 2-Ethylbutanol (MNXM165911; sabiorkM:25868), C6H14O, charge 0, SMILES CCC(CC)CO
- NADP(+) (MNXM5; chebi:58349), C21H25N7O17P3, charge -3, SMILES NC(=O)C1=CC=C[N+]([C@@H]2O[C@H](COP(=O)([O-])OP(=O)([O-])OC[C@H]3O[C@@H](N4C=NC5=C4N=CN=C5N)[C@H](OP(=O)([O-])[O-])[C@@H]3O)[C@@H](O)[C@H]2O)=C1

The same reaction in each source database:
- SABIO-RK: H+ + NADPH + 2-Ethylbutanal = NADP+ + 2-Ethylbutanol

Names: aldose reductase
EC numbers: 1.1.1.21 (aldose reductase)
Source identifiers: SABIO-RK 10799
MetaNetX MNXR130052
